2,3-dihydroxybenzoate 2,3-dioxygenase
Rhea reaction RHEA:15369

Enzyme classification: EC 1.13.11.28, 2,3-dihydroxybenzoate 2,3-dioxygenase
Equation: 2,3-dihydroxybenzoate + O2 = 2-carboxy-cis,cis-muconate + 2 H(+)
Participants:
- 2,3-dihydroxybenzoate: CHEBI:36654; formula C7H5O4, charge -1; SMILES O=C([O-])c1cccc(O)c1O
- O2 [dioxygen]: CHEBI:15379; formula O2, charge 0; SMILES O=O
- 2-carboxy-cis,cis-muconate [2-carboxylato-cis,cis-muconate(3−)]: CHEBI:58114; formula C7H3O6, charge -3; SMILES O=C([O-])/C=C\C=C(C(=O)[O-])C(=O)[O-]
- 2 x H(+) [hydron]: CHEBI:15378; formula H, charge 1; SMILES [H+]
Reaction SMILES (left to right): O=C([O-])C1=CC=CC(O)=C1O.O=O>>O=C([O-])/C=C\C=C(C(=O)[O-])C(=O)[O-].[H+].[H+]
Status: approved, chemically balanced.
Gene Ontology function: GO:0047072 2,3-dihydroxybenzoate 2,3-dioxygenase activity
Cross-references: MetaCyc 1.13.11.28-RXN; KEGG R01506

Literature: PMID:1175620, PMID:13295279
